glycerol metabolism II

Organism: Pseudomonas aeruginosa PAO1
Source: PAMDB

Proteins:
Enolase (eno, PA3635); Fructose-1,6-bisphosphatase class 1 (fbp, PA5110); Glucose-6-phosphate isomerase (pgi, PA4732); Phosphoenolpyruvate synthase (ppsA, PA1770); Phosphoglycerate kinase (pgk, PA0552); Triosephosphate isomerase (tpiA, PA4748)

Metabolites:
Adenosine diphosphate; Coenzyme A; Phosphate; Dihydroxyacetone phosphate; NADH; Carbon dioxide; Ubiquinone-1; Water; Pyruvic acid; Benzyl alcohol; Phosphoenolpyruvic acid; 2-Phospho-D-glyceric acid; Beta-D-Glucose 6-phosphate; Adenosine monophosphate; Beta-D-Glucose; Hydrogen Ion; Adenosine triphosphate; 3-Phosphoglyceric acid; NAD; Fructose 6-phosphate; Glycerol 3-phosphate; Fructose 1,6-bisphosphate; Glycerol; D-Glyceraldehyde 3-phosphate; Acetyl-CoA; Glyceric acid 1,3-biphosphate

Reactions of these enzymes among the pathway's metabolites:
1. Fructose 6-phosphate + Phosphate => Fructose 1,6-bisphosphate + Water; enzyme: Fructose-1,6-bisphosphatase class 1 (fbp)